PCNP: innate immunity interactions
Curated in InnateDB. Organism: Homo sapiens.

BMI1 interacts with PCNP (physical association). coimmunoprecipitation, epithelial cell, prostate gland, PMID 24457600; affinity chromatography technology, PMID 24457600
PCNP interacts with Stat3 (physical association). pull down, epithelial cell, embryonic kidney cell line, PMID 24013128